CCL26-CCR3 axis involved in cell chemotaxis (Human)
GO-CAM causal activity model. Organism: Homo sapiens.

Activities in causal order:
1. chemokine activity, enabled by CCL26 [direct assay: PMID 10373330]
   input: CCR3 [PMID 23532518]
   occurs in: extracellular region [PMID 10373330]
   part of: cell chemotaxis [PMID 10373330]
   directly positively regulates (+) step 2 (CCR3 C-C chemokine receptor activity) [direct assay: PMID 10373330]

2. C-C chemokine receptor activity, enabled by CCR3 [direct assay: PMID 8642344]
   input: GNA14 [PMID 18406577]
   occurs in: plasma membrane [PMID 28994588]
   part of: phospholipase C-activating G protein-coupled receptor signaling pathway (part of cell chemotaxis) [PMID 18406577]
   directly positively regulates (+) step 3 (GNA14 G protein activity) [direct assay: PMID 8642344]

3. G protein activity, enabled by GNA14 [author statement supported by traceable reference: PMID 10191087]
   input: PLCB2 [PMID 26377666]
   occurs in: cytoplasm [GO_REF:0000033]
   part of: phospholipase C-activating G protein-coupled receptor signaling pathway (part of cell chemotaxis) [PMID 18406577]
   directly positively regulates (+) step 4 (PLCB2 phosphatidylinositol-4,5-bisphosphate phospholipase C activity) [author statement supported by traceable reference: PMID 10191087]

4. phosphatidylinositol-4,5-bisphosphate phospholipase C activity, enabled by PLCB2 [direct assay: PMID 9188725]
   occurs in: cytoplasm [GO_REF:0000033]
   part of: phospholipase C-activating G protein-coupled receptor signaling pathway (part of cell chemotaxis) [PMID 18406577]

Gene products: CCL26, CCR3, GNA14, PLCB2